An enzyme

## Reaction
- alpha-D-glucose 6-phosphate = beta-D-glucose 6-phosphate

## Reactions in KEGG
- alpha-D-Glucose 6-phosphate <=> beta-D-Glucose 6-phosphate (R02739)

## Substrates
- alpha-D-glucose 6-phosphate

## Products
- beta-D-glucose 6-phosphate

## Pathways
- Glycolysis / Gluconeogenesis (map00010)
- Metabolic pathways (map01100)
- Biosynthesis of secondary metabolites (map01110)
- Microbial metabolism in diverse environments (map01120)

The enzyme described above: glucose-6-phosphate 1-epimerase
EC 5.1.3.15
Class: Isomerases > Racemases and epimerases > Acting on carbohydrates and derivatives
Systematic name: D-glucose-6-phosphate 1-epimerase

## Orthologs
- glucose-6-phosphate 1-epimerase (K01792): budding yeast YMR099C; Arabidopsis AT3G01590, AT3G61610, AT4G23730, AT4G25900, AT5G14500, AT5G57330, AT5G66530; E. coli yeaD

## History
- EC 5.1.3.15 created 1976

## References
- Wurster B and Hess B. Glucose-6-phosphate-1-epimerase from baker's yeast. A new enzyme. FEBS Lett 23:341-344 (1972) PMID:11946648
